Organism: Arabidopsis thaliana

Receptors in cell-cell communication lists:
- BAM1 (Leucine-rich repeat receptor-like serine/threonine-protein kinase BAM1): listed by PlantPhoneDB; from literature
- BAM2 (Leucine-rich repeat receptor-like serine/threonine-protein kinase BAM2): listed by PlantPhoneDB; from literature

Ligand: CLE22
Protein name: CLAVATA3/ESR (CLE)-related protein 22